Reaction: Phe-Phe + H2O = L-phenylalanine
Not balanced or not checked.
Compounds:
- Phe-Phe (MNXM731484; sabiorkM:24595), C18H20N2O3, charge 0, SMILES N[C@H](CC1=CC=CC=C1)C(O)=N[C@H](CC1=CC=CC=C1)C(=O)O
- H2O (WATER; mnx:WATER), H2O, charge 0, SMILES [H]O[H]
- L-phenylalanine (MNXM741664; chebi:58095), C9H11NO2, charge 0, SMILES [NH3+][C@@H](CC1=CC=CC=C1)C(=O)[O-]

The same reaction in each source database:
- SABIO-RK: H2O + Phe-Phe = Phenylalanine

Names: membrane alanyl aminopeptidase
EC numbers: 3.4.11.2 (membrane alanyl aminopeptidase); 3.4.13
Source identifiers: SABIO-RK 9723
MetaNetX MNXR133941
